Reaction catalysed:
- D-glucose + UDP-alpha-D-galactose = lactose + UDP + H(+)
Rhea reactions: D-glucose + UDP-alpha-D-galactose = lactose + UDP + H(+) (RHEA:12404)
Cofactors recorded on its proteins: Mn(2+) (7)
Pathways recorded on its proteins:
- Protein modification; protein glycosylation (7)
- Glycolipid biosynthesis (4)

Swiss-Prot proteins (7 in 5 organisms):
- Bos taurus (Bovine): B4GALT1 (P08037)
- Cricetulus griseus (Chinese hamster) (Cricetulus barabensis griseus): B4GALT2 (Q80WN9)
- Homo sapiens (Human): B4GALT1 (P15291), B4GALT2 (O60909)
- Mus musculus (Mouse): B4galt1 (P15535), B4galt2 (Q9Z2Y2)
- Rattus norvegicus (Rat): B4galt1 (P80225)

This is EC 2.4.1.22, lactose synthase.
Other names: N-acetyllactosamine synthase; UDP-galactose--glucose galactosyltransferase
Class: Transferases (EC 2.-.-.-) > Glycosyltransferases (EC 2.4.-.-) > Hexosyltransferases (EC 2.4.1.-)
Comments:
- The enzyme is a complex of 2 proteins A and B.
- In the absence of the B protein (alpha-lactalbumin) the enzyme catalyzes the transfer of galactose from UDP-galactose to N-acetylglucosamine (cf. EC 2.4.1.90).
